Reaction catalysed:
- dTDP-beta-L-mycarose + erythronolide B = 3-O-alpha-L-mycarosylerythronolide B + dTDP + H(+)
Rhea reactions: dTDP-beta-L-mycarose + erythronolide B = 3-O-alpha-L-mycarosylerythronolide B + dTDP + H(+) (RHEA:41576)

Swiss-Prot proteins (1 in 1 organisms):
- Saccharopolyspora erythraea (Streptomyces erythraeus): eryBV (O33939)

This is EC 2.4.1.328, erythronolide mycarosyltransferase.
Class: Transferases (EC 2.-.-.-) > Glycosyltransferases (EC 2.4.-.-) > Hexosyltransferases (EC 2.4.1.-)
Comments:
- Isolated from the bacterium Saccharopolyspora erythraea.
- The enzyme is involved in the biosynthesis of the antibiotic erythromycin.
